15-deoxy-delta(12,14)-prostaglandin J2
Oryctolagus cuniculus, Comparative Toxicogenomics Database, MeSH C097240

15-deoxy-delta(12,14)-prostaglandin J2 results in decreased activity of protein:
- PTGS2 (PMID 23365414)
